Organism: Thermotoga maritima (strain ATCC 43589 / DSM 3109 / JCM 10099 / NBRC 100826 / MSB8)

Sub-pathway: UMP from uracil
Step 1 of 1: Uracil phosphoribosyltransferase, gene upp (TM_0721), UniProt Q9WZI0, EC 2.4.2.9
  UMP + diphosphate = 5-phospho-alpha-D-ribose 1-diphosphate + uracil [RHEA:13017]
  Cofactors: Mg(2+)
  Regulation: Allosterically activated by GTP.
  Evidence for the pathway: by sequence model

Pathway: UMP biosynthesis via salvage pathway (pyrimidine metabolism) in Thermotoga maritima (strain ATCC 43589 / DSM 3109 / JCM 10099 / NBRC 100826 / MSB8).
